Complex: Interferon kappa receptor-ligand complex
Organism: Homo sapiens
Complex Portal accession: CPX-6009
Also called: Type I interferon receptor-ligand complex; Type I IFN receptor-ligand complex; Interferon alpha beta receptor-ligand complex; IFNAR complex
Assembly: Heterotrimer

Receptor-ligand complex whose formation is triggered in response to viruses, bacteria or microbial nucleic acids to engage downstream signalling pathways that activate innate and adaptive immune responses. Following complex assembly TYK2 (P29597) and/or members of the JAK family of tyrosine-protein kinases are activated by reciprocal transphosphorylation. Subsequently, they phosphorylate several tyrosine residues in the membrane-distal, intracellular domains of IFNAR1 and IFNAR2, which, in turn, recruit further effector proteins that propagate downstream signalling. It is able to directly modulate cytokine release from monocytes and dendritic cells.

Properties: There are three different types of IFNs (I–III), and the type I IFNs are the largest family. It can be divided into five classes (IFN-alpha, beta, epsilon, kappa and omega), of which IFN-alpha can be further divided into 12 subtypes (IFNA1,2,4,5,6,7,8,10,14,16,17,21). IFNAR1 and IFNAR2 are present as monomers at the plasma membrane of unstimulated cells. Upon stimulus induction (e.g. viral infection), type I IFNs bind IFNAR1 and IFNAR2 triggering the formation of an active signalling complex.

Gene Ontology: type I interferon signaling pathway (GO:0060337); type I interferon receptor activity (GO:0004905); cellular response to virus (GO:0098586); protein tyrosine kinase activity (GO:0004713)

Components:
1. IFNAR1 (Interferon alpha/beta receptor 1, UniProt P17181), 1 copy
2. IFNAR2 (Interferon alpha/beta receptor 2, UniProt P48551), 1 copy
3. IFNK (Interferon kappa, UniProt Q9P0W0), 1 copy

Evidence: biological system reconstruction evidence based on inference from background scientific knowledge used in manual assertion (ECO:0005547)
References: PMID 30936491, PMID 23046138, PMID 12391192